Tff1 (MGI:MGI:88135)
GO-CAM causal activity model. Organism: Mus musculus.

Annotated activities:
- Tff1 acts causally upstream of or within negative regulation of cell population proliferation [PMID 8824193]
- Tff1 acts causally upstream of or within response to wounding [PMID 11290420]
- Tff1 acts causally upstream of or within cell differentiation (occurs in stomach mucosa) [PMID 8824193]
- Tff1 has protein binding; input Muc5ac [PMID 10611155]
Other statements:
- Tff1 (located in cytoplasm) [PMID 8824193]